soybean saponin I biosynthesis

Organisms with evidence: Glycine max, Glycyrrhiza glabra, Panax ginseng
Source: PlantCyc 17.0

Identifier: PWY-5203
Pathway class: Triterpenoid Biosynthesis
Expected taxonomic range: Magnoliopsida
References: PMID 12188349, 12644640, 11830145, 10540988, 15134504, 8726748, 10552705, 11344312, 12365835, 11510484, 9746369, 12721381, 14751299, 16478469, 12172845, 12492844

Summary:
General background: Saponins are glycosides of triterpenoid (this pathway) or steroidal aglycones (phytosterol biosynthesis (plants)) with a varying number of sugar side chains. Saponins are especially enriched in plant epidermal cells forming a protective surfactant that forms a soapy froth when mixed with water [PMID 12188349]. Found among a wide variety of plants legumes constitute a major source of saponins [PMID 12644640]. The saponins isolated from soybean and other legumes, also referred to as soyasaponins, are derived from triterpenoid aglycones such as soyasapogenol A, B, E, medicagenic acid, hederagenin and bayogenin which have been identified through metabolic profiling [PMID 11830145]. Saponins possess a number of biological activities that have been intensively investigated over the last few decades. Extracts of plants rich on saponins have been demonstrated to have allelopathic, antiflammatory, hemolytic, cholesterol lowering [PMID 10540988] and anticancer properties [PMID 15134504] but are also known to reduce the digestibility in ruminants [PMID 8726748] [PMID 10552705] and to be generally toxic to cold blooded animals and insects. The diversity in conjugation of saponins increases the biological activity of those compounds compared to their aglycone (sapogenin) complements [PMID 11344312]. In addition, saponin has been successfully tested as a cleaning agent for remediation of heavy metal contaminated soils [PMID 12365835]. However, the physiological significance of saponins in plants remains poorly understood and requires further research. About the pathway: The first committed step in the biosynthesis of triterpenoid saponins is the cyclization of 2,3-oxidosqualene, a common intermediate in the biosynthesis of terpenoids that marks both a branching point for phytosterols and triterpenoid biosyntheses [PMID 11510484] and primary (sterols) and secondary (triterpenoids) metabolism [PMID 9746369]. The reaction is carried out by a specific oxidosqualene cyclase (OSC), i.e. β-amyrin synthase (bAS) that catalyzes the formation of β-amyrin and is inducible upon treatment with methyljasmonate [PMID 12721381]. β-amyrin is the central compound that represents another branch point in the saponin biosynthesis and can be converted into at least five different triterpenoid aglycones in legumes [PMID 12492844].The cyclization of 2,3-oxidosqualene can generate more than 80 different skeleton types leading to tetra- and pentacyclic compounds via multiple (8-10) asymmetric centres in one single enzymatic step [PMID 14751299]. That clearly indicates the high stereospecificity of the enzyme involved in a series of intermediate reactions which mechanism has been thoroughly investigated [PMID 9746369]. The further decoration of β-amyrin towards the synthesis of soyasaponins involves hydroxylation and glycosylation reactions. In analogy to a series of similar oxidative reactions involved in the biosynthesis of brassinosteroids (brassinolide biosynthesis I, brassinolide biosynthesis II) the involvement of cytochrome P450 dependent monooxygenases have been expected for the formation of soysaponin [PMID 12644640] [PMID 14751299]. Just recently the characterization of a 24-hydroxylase being able to hydroxylate both β-amyrin to form olean-12-ene-3beta,24-diol and sophoradiol to generate soyasapogenol B has been reported [PMID 16478469]. The other steps of the pathway (C-22-hydroxylation) leading to soyasapogenol and/or relevant intermediates are also anticipated to be carried out by cytochrome P450's. The remaining reaction of the pathway concerns the attachment of glucuronic acid to the sapogenin leading to the formation of soyasapogenol B-3-O-β-glucuronide, the first step in a series of glycosylations that have not yet been experimentally distinguished. The catalyzing enzyme UDP-glucuronic acid:soyasapogenol glucuronosyltransferase (UGASGT) has been isolated from Glycine max and remains so far the only characterized glycosylation enzyme in the saponin biosynthesis [PMID 12172845].

Reaction steps:
1. (3S)-2,3-epoxy-2,3-dihydrosqualene => β-amyrin (EC 5.4.99.39; RXN-7570)
   enzyme: beta-amyrin synthase [Arabidopsis thaliana], encoded by AT1G78950, AT1G78955
   enzyme: β-amyrin synthase [Kalanchoe daigremontiana], encoded by TAS; evidence: PMID 20610397. Note: TAS (taraxerol synthase) is a member of a multigene family of oxidosqualene cyclases in Kalanchoe daigremontiana. When expressed in yeast, its primary product is taraxerol (60%), but it also produces significant levels of β-amyrin (40%), and. This enzyme is likely to be active in producing the triterpenes found in the waxy cuticle of Kalanchoe daigremontiana leaves. Notably TAS transcripts are expressed at high levels in the abaxial and adaxial epidermal cells of the leaves, but are undetectable in the inner tissue of the leaves.
   enzyme: β-amyrin synthase [Gentiana straminea], encoded by AS1; evidence: PMID 19420748. Note: A full length β-amyrin synthase cDNA was isolated from Gentiana straminea, heterologously expressed in E. coli and yeast and shown to catalyze the cyclization of 2,3-oxidosqualene and forming β-amyrin. The expression pattern of β-amyrin synthase (GsAS1) was tissue-specific and showed a high expression in the leaves, exceeding the expression in roots about 4.5 and in the stem about 3 times. The close relationship of GsAS1 with the oleanolate (oleanolic acid) biosynthesis was demonstrated through direct correlation with the increased accumulation of oleanolate when GsAS1 was up-regulated after induction with methyljasmonate.
   enzyme: triterpene synthase [Kandelia candel], encoded by KcMS; evidence: PMID 17078982. Note: A cDNA clone was isolated from the roots of K. candel. The cDNA was expressed in a lanosterol synthase deficient yeast. The deduced amino acid sequence showed 79% homology to a lupeol synthase from Ricinus communis suggesting it to be a lupeol synthase of K. candel. GC-MS analysis showed that the transformant accumulated a mixture of lupeol, β-amyrin and α-amyrin in a 2:1:1 ratio, indicating that KcMS encodes a multifunctional tripterpene synthase
   enzyme: β-amyrin synthase [Kalanchoe daigremontiana], encoded by FRS; evidence: PMID 20610397. Note: FRS (friedelin synthase) is a member of a multigene family of oxidosqualene cyclases in Kalanchoe daigremontiana. When expressed in yeast, its primary product is friedelin (72%), but it also produces appreciable levels of β-amyrin (18%), and taraxerol (10%). The friedelin synthase activity of this enzyme is of interest in part because friedelin is the pentacyclic triterpenoid whose formation involves the maximum possible number of rearrangement steps (up to ten). This enzyme is likely to be active in producing the triterpenes found in the waxy cuticle of Kalanchoe daigremontiana leaves. Notably FRS transcripts are expressed at high levels in the abaxial and adaxial epidermal cells of the leaves, but are undetectable in the inner tissue of the leaves.
   enzyme: β-amyrin synthase [Kalanchoe daigremontiana], encoded by GLS; evidence: PMID 20610397. Note: GLS (glutinol synthase) is a member of a multigene family of oxidosqualene cyclases in Kalanchoe daigremontiana. When expressed in yeast, its primary product is glutinol (67%), but it also produces appreciable levels of friedelin (14%), β-amyrin (11%), and taraxerol (8 %). This enzyme is likely to be active in producing the triterpenes found in the waxy cuticle of Kalanchoe daigremontiana leaves. Notably GLS transcripts are expressed at high levels in the abaxial and adaxial epidermal cells of the leaves, but are undetectable in the inner tissue of the leaves.
   enzyme: lupeol synthase [Arabidopsis thaliana], encoded by AT1G78500; evidence: PMID 17263431, 11247608
   enzyme: triterpene synthase [Rhizophora stylosa], encoded by RsM1; evidence: PMID 17803686. Note: A cDNA clone was isolated from Rhizophora stylosa and the cDNA was a oxidosqualene synthase, named RsM1, the cDNA was expressed in yeast and shown to catalyze the formation of three products; germanicol, β-amyrin and lupeol in the ratio of 62:33:4, indicating that this enzyme is a multifunctional triperpene synthase. Phyllogenetic analysis reveal that BgAS and RsM1 have high himology of 78-93% with high similarities to β-amyrin synthases.
   enzyme: triterpene synthase [Rhizophora stylosa], encoded by RsM2; evidence: PMID 17803686. Note: A cDNA clone was isolated from Rhizophora stylosa and the cDNA was a oxidosqualene synthase, named RsM2, the cDNA was expressed in yeast and shown to catalyze the formation of three products; taraxerol, β-amyrin and lupeol in the ratio of 70:17:13, indicating that this enzyme is a multifunctional triperpene synthase. Phyllogenetic analysis reveal that RsM2 was shown to have evolved from lupeol syntahse to β-amyrin synthase.
   enzyme: β-amyrin synthase [Avena strigosa], encoded by AvbAS1; evidence: PMID 11606766. Note: A cDNA clone was isolated from 3 day old seedling roots of wild type diploid oat Avena strigosa accession S75. The cDNA was recombinantly expresed in yeast and shown to express an enzyme that catalyzed the formation of β-amyrin. The gene called AvbAS1 expressed in the roots tips of Avena
   enzyme: β-amyrin synthase [Glycyrrhiza glabra], encoded by bAS1
   enzyme: β-amyrin synthase [Panax ginseng], encoded by OSCPNY1; evidence: PMID 9746369. Note: A cDNA was isolated from Panax ginseng cultured cells. The cDNA was recombinantly expressed in yeast and the molecular weight was determined at 88. kDa. The protein was shown to catalyze the conversion of 2,3-epoxysqualene to β-amyrin
   enzyme: β-amyrin synthase [Arabidopsis thaliana], encoded by LUP1 (AT1G78970); evidence: PMID 10930257. Note: In Arabidopsis thaliana, the gene LUP1 was heterogously expressed in a Saccharomyces cerevisiae yeast mutant unable to cyclize oxidosqualene and therefore lacking background activity [PMID 9883589, 10930257]. This enzyme was shown to allow the formation of a variety of triterpene compounds including lupeol (39%), lupan-3β,20-diol (39%), β-amyrin (8%), germanicol (7%), taraxasterol (4%) and Ψ-taraxasterol (3%).
   enzyme: β-amyrin synthase [Catharanthus roseus], encoded by AS; evidence: PMID 22837051, 18326827, 22652241. Note: Using a EST library generated from a Catharanthus roseus leaf epidermome the cDNA encoding for a putative mixed α/β-amyrin synthase (AS) was identified, recombinant expressed in yeast and functionally characterized. It could be demonstrated in vitro and in vivo experiments where AS was co-expressed with the corresponding 28-monoxygenase in yeast that AS catalyzed the formation of both α-amyrin and β-amyrin from (3S)-2,3-epoxy-2,3-dihydrosqualene in a ratio of 2.5 : 1. This mixed AS allows to operate in two triterpenoid pathways, i.e. ursolate biosynthesis and oleanolate biosynthesis which final products (ursolate, oleanolate) have been shown to accumulate in the epidermis of leaves of Catharanthus. The expression of the AS was highest in leaves and lower in stem and flowers but was not expressed in roots [PMID 22837051, 22652241]. The AS was identified, expressed in yeast and functionally characterized by another group which corroborated the major findings above but designated AS as a more α-amyrin synthase because the ratio they found in their experiments between α-amyrin and β-amyrin was 5 : 1.
   enzyme: β-amyrin synthase [Arabidopsis thaliana], encoded by LUP2 (AT1G78960); evidence: PMID 11247608, 9883589. Note: The cDNA encoding the protein (AtLUP2) that catalyzes the formation of pentacyclic triterpenoids such as α- and β-amyrin and lupeol has been isolated from Arabidopsis thaliana. The protein was recombinant expressed in yeast and its molecular function classified as a β-amyrin synthase. The recombinant protein formed 85% α- and β-amyrin with β-amyrin being the predominant product and 15% lupeol. It has been concluded that AtLUP2 is more involved in the formation of β-amyrin than in other triterpenoids such as lupeol which biosynthesis (lupeol biosynthesis) is catalyzed by AtLUP1.
   enzyme: β-amyrin synthase [Medicago truncatula], encoded by bas1
   enzyme: β-amyrin synthase [Solanum lycopersicum], encoded by TTS2; evidence: PMID 21059824. Note: Tomatoes accumulate δ-amyrin in their fruit cuticular wax. TTS2 is a member of the oxidosqualene cyclase family of enzymes that produces this triterpene as well as several other triterpenes in smaller amounts. When expressed in yeast, it produces 48% δ-amyrin, 13% β-amyrin, 18% α-amyrin, and 3% to 7% each of multiflorenol, taraxasterol, and Ψ-taraxasterol, plus one unidentified triterpene alcohol isomer. Overexpression of TTS2 in tomato similarly supports its role in δ-, β-, and α-amyrin biosynthesis. TTS2 transcripts are expressed in the epidermis of the tomato fruit consistent with its proposed in vivo function.
   enzyme: β-amyrin synthase [Bruguiera gymnorhiza], encoded by BgbAS; evidence: PMID 17803686. Note: A cDNA clone was isolated from Bruguiera gymnorhiza and the cDNA was expressed in yeast. The cDNA encoded an enzyme that showed high homology to known triterpene synthase, the gene was named BgBAS hsowd 93% homology to β-AS of E.tirucalli. This enzyme catalyzed the formation of β-amyrin.
   enzyme: β-amyrin synthase [Solanum lycopersicum], encoded by TTS1; evidence: PMID 21059824. Note: Tomatoes accumulate several triterpenes in their fruit cuticular wax, including β-amyrin. This compound is the only product of oxidosqualene cyclization detetected when the monofunctional triterpene synthase TTS1 is expressed in yeast. Overexpression of this enzyme in tomato also leads to elevated levels of β-amyrin production. TTS1 transcripts are expressed in the epidermis of the tomato fruit consistent with its proposed in vivo function. Although TTS1 may play an important role in depositing β-amyrin into the cuticular wax of tomatoes, this compound can also be synthesized by TTS2 a multifunctional member of the oxidosqualene cyclase family that produces higher levels of δ-amyrin than β-amyrin when overexpressed in yeast and tomato.
2. β-amyrin + a reduced [NADPH-hemoprotein reductase] + dioxygen => 24-hydroxy-β-amyrin + an oxidized [NADPH-hemoprotein reductase] + H2O (EC 1.14.14.134; RXN-8082)
   enzyme: β-amyrin-hydroxylase [Glycine max], encoded by CYP93E1; evidence: PMID 16478469. Note: The first cDNA encoding a triterpene hydroxylase, i.e. β-amyrin/sophoradiol 24-hydroxylase was isolated from Glycine max and recombinantly expressed in a lanosterol synthase-deficient yeast. The involvement of cytochrome P450's in the hydroxylation steps of saponins has long been expected. The mining of corresponding EST's resulted in five hydroxylase candidates and one of the inducible genes (CYP93E1) coding for a cytochrome P450 dependent monooxygenase was confirmed to carry out the 24-hydroxylation of both β-amyrin to form olean-12-ene-3β,24-diol and sophoradiol to yield soyasapogenol B.
3. 24-hydroxy-β-amyrin + a reduced [NADPH-hemoprotein reductase] + dioxygen => soyasapogenol B + an oxidized [NADPH-hemoprotein reductase] + H2O (EC 1.14.14; RXN-8085)
   no enzyme is linked to this step in the database
4. β-amyrin + a reduced [NADPH-hemoprotein reductase] + dioxygen => sophoradiol + an oxidized [NADPH-hemoprotein reductase] + H2O (EC 1.14.14; RXN-8083)
   no enzyme is linked to this step in the database
   follows step 1
5. sophoradiol + a reduced [NADPH-hemoprotein reductase] + dioxygen => soyasapogenol B + an oxidized [NADPH-hemoprotein reductase] + H2O (EC 1.14.14.134; RXN-8084)
   enzyme: sophoradiol 24-hydroxylase [Glycine max], encoded by CYP93E1; evidence: PMID 16478469. Note: The first cDNA encoding a triterpene hydroxylase, i.e. β-amyrin/sophoradiol 24-hydroxylase was isolated from Glycine max and recombinantly expressed in a lanosterol synthase-deficient yeast. The involvement of cytochrome P450's in the hydroxylation steps of saponins has long been expected. The mining of corresponding EST's resulted in five hydroxylase candidates and one of the inducible genes (CYP93E1) coding for a cytochrome P450 dependent monooxygenase was confirmed to carry out the 24-hydroxylation of both β-amyrin to form olean-12-ene-3β,24-diol and sophoradiol to yield soyasapogenol B.
6. UDP-α-D-glucuronate + soyasapogenol B => H+ + UDP + soyasapogenol B-3-O-β-glucuronide (EC 2.4.1.262; RXN-8086)
   enzyme: soyasapogenol glucuronosyltransferase [Glycine max], gene not recorded; evidence: PMID 12172845. Note: Saponins are glycosylated derivatives of different aglycones (sapogenin). The first step is the attachment of glucuronic acid to the C-3 position of the sapogenin forming the respective 3-O-β-glucuronide. The enzyme catalyzing that reaction, soyasapogenol glucuronyltransferase (UGASGT), has been solubilized and partially purified from a microsomal fraction from germinating soybean seeds and purified 205-fold.. Two candidate proteins with the size of 66 kDa and 50 kDa have been isolated but remain to be further investigated. The enzyme required the presence of divalent cations for activity with Mg2+ expressing the highest activation effect. The enzyme is highly specific for UDP-D-glucuronate, but can accept various soyasapogenols.
   follows step 3
7. UDP-α-D-galactose + soyasapogenol B-3-O-β-glucuronide => H+ + UDP + soyasaponin III (EC 2.4.1.272; RXN-12319)
   enzyme: soyasapogenol B glucuronide galactosyltransferase [Glycine max], encoded by SGT2; evidence: PMID 20350545. Note: The SGT3 gene was identifed by screening the Glycine max genome for highly-expressed glycosyltransferases that have homologs in Medicago truncatula, which also produces soyasaponin I. The 10 final candidates were cloned and expressed in E. coli. Cell-free extracts prepared from the recombinant E. coli strains were screened for soyasapogenol B glucuronide galactosyltransferase activity, and only one cloned was positive. The enzyme has a high sugar donor specificity for UDP-galactose, and a low (12 μM) Km for soyasapogenol B-3-O-β-glucuronide.
8. UDP-β-L-rhamnose + soyasaponin III => H+ + UDP + soyasaponin I (EC 2.4.1.273; RXN-12320)
   enzyme: soyasaponin III rhamnosyltransferase [Glycine max], encoded by SGT3; evidence: PMID 20350545. Note: The SGT3 gene was identifed by screening the Glycine max genome for highly-expressed glycosyltransferases that have homologs in Medicago truncatula, which also produces soyasaponin I. The 10 candidates were cloned and expressed in E. coli. Cell-free extracts prepared from the recombinant E. coli strains were screened for soyasaponin III rhamnosyltransferase activity, and only one cloned was positive. The enzyme has a high sugar donor specificity for UDP-rhamnose.

Genes (23): AT1G78950, TAS, AS1, KcMS, FRS, GLS, AT1G78955, AT1G78500, RsM1, RsM2, AvbAS1, bAS1, OSCPNY1, LUP1, AS, LUP2, bas1, TTS2, BgbAS, TTS1, CYP93E1, SGT2, SGT3
